Candidate Homo sapiens genes, from OCR of the figure and alias matching: SIGLEC7, SIGLEC9, KIR2DS2, KIR2DL1, KIR3DL1, HLA-C

Caption: Interaction of dengue viral component with NK cell receptor and their role in pathophysiology. (a, b) Dengue NS1 presented by HLA-B57 suppresses the KIR3DL1 receptor on NK cell, an alternate receptor, KIR2DL1 on NK cells interacts with HLA-C, both the interaction further inhibits NK cell function, resulting in reduced cytotoxicity. (c–f) On the contrary, NKp44 interacts with the envelope protein, and KIR2DS2 binds with HLA-C0102, presenting NS3 leads to activation of NK cells, triggering enhanced IFN-γ expression, which leads to efficient viral clearance. (g) Siglec-7/9 interacts with sialic acid expressed on the target cell or pathogen itself; this interaction leads to phosphorylation of the ITIM region present at the cytosolic side. The phosphorylated ITIM recruits SHP-1 and SHP-2, which inhibit NK cell cytotoxicity. Its role in the modulation of dengue pathophysiology still remains to be explored. (h) An alternative pathway for NK cell activation is getting stimulation by IL-12, IL-15, IL-18, TNF-α and type I IFNs released by DENV-infected cells
Paper: Interplay between innate immune cells and inflammatory mediators in dengue infection: an evolving therapeutic paradigm. Akrite Mishra, et al. Expert Rev Mol Med. 2025;27(NA). PMC12558635, F8
Pathway figure: Interaction of dengue viral component with NK cell receptor and their role in pathophysiology
